ATF2
Organism: Homo sapiens
Identifier: P15336
Protein name: Cyclic AMP-dependent transcription factor ATF-2

Regulation collected from pathway and interaction resources:
MAPK14 (Mitogen-activated protein kinase 14) activates ATF2 [ACSN, BEL-Large-Corpus, BioGRID, CA1, CancerCellMap, Cui2007, HINT, HPRD, HPRD-phos, InnateDB, KEGG, KEGG-MEDICUS, NCI-PID, NetworKIN, PhosphoNetworks, PhosphoPoint, PhosphoSite, Reactome, SIGNOR, SPIKE, SignaLink3, Wang, dbPTM, iPTMnet, phosphoELM; PMID 11274345, 15140942, 15187187, 16393692, 19436832, 20506250, 21614932, 12118074, 26987986, 27142525, 9753474, 12024021, 8663524, 10085140, 11259586, 10581258, 10708586, 10978313, 11279118, 11532856, 11839738, 14499342, 16456540, 16945434, 16998585, 17170118, 17380123, 18695677, 20213747, 21444723, 25098452, 26391660, 33188182, 7535770, 9162092, 9235954, 9596579, 12110590, 18669648, 18767875, 19413330, 19651622, 20068231, 10581204, 15569672, 9305639, 9707433, 10777545, 11896587, 11971971, 12788955, 17081983, 17570479, 602896, 7737129, 10821277, 10909971, 11060298, 11078583, 11781825, 15304344, 17548358, 21098032, 22037767, 26359454, 33893075, 7824938, 10903740, 11566021, 15212693, 17079470, 17258390, 19647037, 7737130, 7839144, 19324872, 18988627, 21071413, 23331499, 19690332, 9430721]
MAPK8 (Mitogen-activated protein kinase 8) activates ATF2 [ACSN, BEL-Large-Corpus, BioGRID, CA1, Cui2007, ELM, HINT, HPRD, InnateDB, Kinexus, Lit-BM-17, NCI-PID, PhosphoNetworks, PhosphoPoint, PhosphoSite, RLIMS-P, Reactome, SIGNOR, SPIKE, SignaLink3, Wang, iPTMnet, phosphoELM; PMID 11274345, 16393692, 19436832, 20028971, 20506250, 9405416, 7824938, 26538579, 11279118, 11865055, 12804775, 12874243, 12958075, 15550563, 16533805, 17875713, 21444723, 33188182, 7535770, 8654373, 9162092, 9207092, 9399639, 7737129, 7737130, 10777545, 11896587, 11971971, 12110590, 12788955, 15105425, 17081983, 602896, 11566021, 15068801, 15212693, 15304344, 17626013, 19255142, 9029150, 9317150, 9670022, 17145710, 18988627, 21071413, 23331499]
MAPK9 (Mitogen-activated protein kinase 9) activates ATF2 [ACSN, BEL-Large-Corpus, Cui2007, HINT, HPRD, HPRD-phos, HuRI, InnateDB, IntAct, Lit-BM-17, NCI-PID, PhosphoPoint, PhosphoSite, Reactome, SIGNOR, SPIKE, Sparser, Wang, iPTMnet, phosphoELM; PMID 11274345, 16393692, 19436832, 20028971, 20506250, 11865055, 12788955, 15192015, 16533805, 17875713, 8654373, 12110590, 18669648, 18767875, 19413330, 19651622, 20068231, 7535770, 602896, 7737129, 25416956, 31515488, 32296183, 10777545, 11896587, 11971971, 17081983, 11823524, 11994493, 10066798, 11566021, 15105425, 19255142, 19822663, 7737130, 17145710]
MAPK11 (Mitogen-activated protein kinase 11) activates ATF2 [ACSN, HINT, HPRD, InnateDB, KEGG-MEDICUS, NCI-PID, PhosphoPoint, PhosphoSite, RLIMS-P, Reactome, SIGNOR, SPIKE, Wang, dbPTM; PMID 11274345, 15140942, 15187187, 16393692, 19436832, 20506250, 21614932, 12761180, 15192015, 17254968, 17380123, 9235954, 15304344, 10085140, 10777545, 11566021, 17079470, 17258390, 7535770, 7737130, 7839144, 9029150, 14734562, 17145710, 9155018, 12110590, 17081983, 18669648, 19413330, 19690332, 9430721]
JUN (Transcription factor Jun) acts on ATF2 [BioGRID, Cui2007, HINT, HPRD, InnateDB, IntAct, Lit-BM-17, REACH, SPIKE; PMID 10207054, 15546613, 2320002, 10327051, 15510218, 1827203, 18641343, 20102225, 20195357, 25609649, 26496610, 33961781, 35271311, 16511568, 9445037, 20511396, 23661758, 31515488, 8027667, 25545367, 1828107]
MAPK1 (Mitogen-activated protein kinase 1) activates ATF2 [BioGRID, HINT, HPRD, InnateDB, KEGG-MEDICUS, NCI-PID, PhosphoSite, REACH, Reactome, SIGNOR, SPIKE, Wang, dbPTM, iPTMnet, phosphoELM; PMID 7737129, 11865055, 15192015, 8995385, 10777545, 12110590, 15304344, 19647037, 20068231, 10878576, 17081983, 18669648, 19413330, 19690332, 21098032, 9430721]
MAPK13 (Mitogen-activated protein kinase 13) activates ATF2 [ACSN, HINT, HPRD, InnateDB, KEGG-MEDICUS, PhosphoPoint, SPIKE, Wang; PMID 11274345, 15140942, 15187187, 16393692, 19436832, 20506250, 21614932, 10581204, 12244047, 19135240, 9207191]
MAPK12 (Mitogen-activated protein kinase 12) activates ATF2 [ACSN, KEGG-MEDICUS, NCI-PID, PhosphoSite, RLIMS-P, SIGNOR, Sparser, Wang, iPTMnet; PMID 11274345, 15140942, 15187187, 16393692, 19436832, 20506250, 21614932, 11238375, 9029150, 10085140]
MAPK10 (Mitogen-activated protein kinase 10) activates ATF2 [ACSN, Cui2007, HINT, InnateDB, PhosphoNetworks, Reactome, Wang; PMID 11274345, 16393692, 19436832, 20028971, 20506250, 11865055, 23142346, 8654373]
PRKCE (Protein kinase C epsilon type) activates ATF2 [PhosphoSite, REACH, SIGNOR, Sparser, iPTMnet, phosphoELM; PMID 22304920, 26645581, 24357804, 24727247, 25545367, 25728676, 30497386]
ATM (Serine-protein kinase ATM) activates ATF2 [PhosphoPoint, PhosphoSite, REACH, RLIMS-P, SIGNOR, SPIKE, Sparser, Wang, iPTMnet, phosphoELM; PMID 15916964, 24357804, 25545367, 25689427, 28212892, 31799611]
MAPK3 (Mitogen-activated protein kinase 3) activates ATF2 [HPRD, InnateDB, KEGG-MEDICUS, NCI-PID, PhosphoPoint, PhosphoSite, REACH, Reactome, SIGNOR, Wang, iPTMnet, phosphoELM; PMID 15192015, 10777545, 12110590, 15304344, 19647037, 20068231]
VRK1 (Serine/threonine-protein kinase VRK1) activates ATF2 [CA1, Cui2007, HPRD, PhosphoNetworks, PhosphoPoint, PhosphoSite, REACH, RLIMS-P, SIGNOR, Sparser, Wang, iPTMnet, phosphoELM; PMID 15105425, 1661585, 92095966, 20140229, 26706601, 31799611]
JDP2 (Jun dimerization protein 2) inhibits ATF2 [BioGRID, HINT, HPRD, InnateDB, SIGNOR, SPIKE, Wang; PMID 18396163, 11231009, 18671972, 18307971]
PRKCA (Protein kinase C alpha type) activates ATF2 [NCI-PID, PhosphoSite, RLIMS-P, Wang, iPTMnet, phosphoELM; PMID 1661585, 92095966, 19176525, 9436983]
PRKACA (cAMP-dependent protein kinase catalytic subunit alpha) activates ATF2 [KEGG, PhosphoSite, iPTMnet, phosphoELM; PMID 15105425, 1661585, 92095966]
PRKCB (Protein kinase C beta type) acts on ATF2 [NetworKIN, PhosphoPoint, PhosphoSite, iPTMnet, phosphoELM; PMID 1661585, 17570479, 92095966]
CREB5 (Cyclic AMP-responsive element-binding protein 5) activates ATF2 [HPRD, SIGNOR; PMID 8440710, 8378084]
PAK1 (Serine/threonine-protein kinase PAK 1) inhibits ATF2 [REACH, SIGNOR, Sparser; PMID 28918037, 32863957]
PLK3 (Serine/threonine-protein kinase PLK3) activates ATF2 [HPRD, PhosphoSite, RLIMS-P, SIGNOR, Sparser, iPTMnet, phosphoELM; PMID 20068231, 21098032]
RB1 (Retinoblastoma-associated protein) activates ATF2 [BioGRID, HINT, HPRD, NCI-PID, SPIKE, Wang; PMID 1641004, 11566021]
RPS6KA5 (Ribosomal protein S6 kinase alpha-5) activates ATF2 [HPRD, InnateDB, KEGG, KEGG-MEDICUS, PhosphoPoint, REACH; PMID 9873047, 15192015]
BLVRA (Biliverdin reductase A) activates ATF2 [SPIKE; PMID 15870194]
BTRC (F-box/WD repeat-containing protein 1A) inhibits ATF2 [SIGNOR; PMID 33861966]
CSNK2A1 (Casein kinase II subunit alpha) acts on ATF2 [HPRD, Lit-BM-17, PhosphoPoint, SPIKE; PMID 9685505]
CSNK2A2 (Casein kinase II subunit alpha') acts on ATF2 [HPRD, PhosphoPoint, SPIKE; PMID 9685505]
FH (Fumarate hydratase, mitochondrial) activates ATF2 [SIGNOR; PMID 28628081]
IRF2BP1 (Interferon regulatory factor 2-binding protein 1) inhibits ATF2 [InnateDB, SPIKE, Wang; PMID 18671972]
MAPKAPK5 (MAP kinase-activated protein kinase 5) acts on ATF2 [HPRD, PhosphoPoint; PMID 9628874]
SMAD3+SMAD4 complex activates ATF2 [SIGNOR; PMID 10085140]
SMAD4 (SMAD family member 4) activates ATF2 [CancerCellMap, HPRD, InnateDB, Lit-BM-17, NetPath, SPIKE, Wang; PMID 10085140]
Signalling regulators without a cited paper, each activates ATF2: BMP10, BMP2, BMP4, BMP5, BMP7, DYRK2, IL17A, MAP3K7, SMAD1, SMAD6, SMAD9, TGFB1 [Wang]; BMPR1A, BMPR2, SMAD5 [Cui2007, Wang]; CAMK1, CAMK1D, CAMK1G, CAMK2A, CAMK2B, CAMK2D, CAMK2G, CAMK4, PRKACA+PRKACB+PRKACG [KEGG-MEDICUS]; EIF2A, EIF2S1, MAPKAPK2, RPS6KA6 [KEGG]; RPS6KA4 [KEGG, KEGG-MEDICUS]
Signalling regulators without a cited paper, each acts on ATF2: CDK2 [HPRD, PhosphoSite, iPTMnet, phosphoELM]; EP300 [iPTMnet]; PRKCD, PRKCG, PRKX, PRKY [PhosphoSite, phosphoELM]
Signalling regulators without a cited paper, each inhibits ATF2: CHRD, HDAC3, NOG [Wang]
DDIT3 (DNA damage-inducible transcript 3 protein) represses transcription of ATF2 [ExTRI, KEGG, TRRUST, DoRothEA confidence D; PMID 16164412, 18396163]
DDIT3 (DDIT3 upstream open reading frame protein) represses transcription of ATF2 [ExTRI, KEGG, TRRUST, DoRothEA confidence D; PMID 16164412, 18396163]
SP1 (Transcription factor Sp1) induces transcription of ATF2 [DoRothEA-A, ExTRI, PAZAR, RegNetwork, TRED, TRRUST, DoRothEA confidence A; PMID 12760745, 2145272]
AR (Androgen receptor) regulates transcription of ATF2 [HTRIdb; PMID 20610535]
NR3C1 (Glucocorticoid receptor) represses transcription of ATF2 [ARACNe-GTEx, TRRUST, DoRothEA confidence A; PMID 17016446]
RB1 (Retinoblastoma-associated protein) induces transcription of ATF2 [TRRUST; PMID 7702750]
Transcription factors without a cited paper, each regulates transcription of ATF2: TFAP2A [JASPAR, RegNetwork, TRED, DoRothEA confidence C]
hsa-miR-26b-5p targets the mRNA of ATF2 [miRTarBase; PMID 32476275]
hsa-miR-451a targets the mRNA of ATF2 [miRTarBase; PMID 32710569]
Small molecules without a cited paper, each acts on ATF2: 2733335, 3009 [CancerDrugsDB]
Phosphorylation at Ser44 by VRK1 [KEA; PMID 15105425, 1661585]
Phosphorylation at Thr51 by MAPK8 [KEA; PMID 10777545, 15105425, 17081983, 7535770]; MAPK14 [KEA; PMID 10777545, 17081983, 7535770]
Phosphorylation at Thr52 by PRKCE [PhosphoSite, REACH, SIGNOR, Sparser; PMID 22304920, 24357804, 24727247, 25545367, 25728676, 30497386]
Phosphorylation at Thr53 by MAPK8 [KEA, phosphoELM; PMID 11896587, 11971971, 15105425, 17081983]; MAPK14 [KEA, phosphoELM; PMID 11896587, 11971971, 17081983]
Phosphorylation at Thr55 by VRK1 [KEA, phosphoELM; PMID 15105425]
Phosphorylation at Ser62 by VRK1 [KEA, PhosphoSite, SIGNOR, Sparser, phosphoELM; PMID 15105425, 1661585, 92095966, 31799611]; PRKACA [KEA, PhosphoSite, phosphoELM; PMID 15105425, 1661585, 92095966]; PAK1 [REACH, SIGNOR, Sparser; PMID 28918037, 32863957]; PRKX [PhosphoSite, phosphoELM]; PRKY [PhosphoSite, phosphoELM]
Phosphorylation at Thr69 by MAPK14 [BEL-Large-Corpus, HPRD, KEA, NCI-PID, PhosphoNetworks, PhosphoSite, Reactome, SIGNOR, dbPTM, phosphoELM; PMID 12110590, 18669648, 18767875, 19413330, 19651622, 20068231, 7535770, 10777545, 12788955, 17081983, 7737129, 10085140, 10903740, 11566021, 15212693, 15304344, 17079470, 17258390, 19647037, 7737130, 7839144, 19690332, 9430721]; MAPK11 [BEL-Large-Corpus, HPRD, KEA, NCI-PID, PhosphoNetworks, PhosphoSite, Reactome, SIGNOR, dbPTM, phosphoELM; PMID 12110590, 18669648, 18767875, 19413330, 19651622, 20068231, 7535770, 10777545, 12788955, 17081983, 7737129, 10085140, 10903740, 11566021, 15212693, 15304344, 17079470, 17258390, 19647037, 7737130, 7839144, 19690332, 9430721]; MAPK9 [BEL-Large-Corpus, HPRD, KEA, NCI-PID, PhosphoSite, Reactome, SIGNOR, Sparser, phosphoELM; PMID 12110590, 18669648, 18767875, 19413330, 19651622, 20068231, 7535770, 10777545, 12788955, 17081983, 7737129, 10066798, 11566021, 15105425, 19255142, 19822663, 7737130]; MAPK8 [BEL-Large-Corpus, HPRD, KEA, NCI-PID, PhosphoNetworks, PhosphoSite, Reactome, SIGNOR, phosphoELM; PMID 10777545, 12110590, 12788955, 17081983, 7535770, 7737129, 15068801, 15212693, 15304344, 17626013, 19255142, 7737130, 7824938, 9317150, 9670022]; PLK3 [HPRD, PhosphoSite, SIGNOR, phosphoELM; PMID 20068231, 21098032]; MAPK3 [HPRD, PhosphoSite, Reactome, SIGNOR, phosphoELM; PMID 12110590, 20068231]; MAPK1 [Reactome, SIGNOR; PMID 20068231]
Phosphorylation at Thr71 by MAPK14 [HPRD, KEA, NCI-PID, PhosphoNetworks, PhosphoSite, Reactome, SIGNOR, phosphoELM; PMID 12110590, 18669648, 18767875, 19413330, 19651622, 20068231, 7535770, 11896587, 11971971, 17081983, 602896, 7737129, 10085140, 10777545, 10903740, 11566021, 15304344, 17079470, 17258390, 7737130, 7839144]; MAPK8 [BEL-Large-Corpus, HPRD, KEA, NCI-PID, PhosphoNetworks, PhosphoSite, RLIMS-P, Reactome, SIGNOR, phosphoELM; PMID 11896587, 11971971, 12110590, 17081983, 602896, 7535770, 7737129, 10777545, 15068801, 15304344, 17626013, 19255142, 7737130, 7824938, 9029150, 9317150, 9670022]; MAPK9 [HPRD, KEA, NCI-PID, PhosphoSite, Reactome, SIGNOR, Sparser, phosphoELM; PMID 12110590, 18669648, 18767875, 19413330, 19651622, 20068231, 7535770, 11896587, 11971971, 17081983, 602896, 7737129, 11566021, 15105425, 19255142, 19822663, 7737130]; MAPK1 [HPRD, NCI-PID, PhosphoSite, REACH, Reactome, SIGNOR, dbPTM, phosphoELM; PMID 10777545, 12110590, 15192015, 15304344, 19647037, 17081983, 18669648, 19413330, 19690332, 21098032, 9430721]; MAPK11 [NCI-PID, PhosphoSite, RLIMS-P, Reactome; PMID 10085140, 10777545, 11566021, 15304344, 17079470, 17258390, 7535770, 7737130, 7839144, 9029150]; MAPK3 [HPRD, NCI-PID, PhosphoSite, REACH, Reactome, SIGNOR, phosphoELM; PMID 10777545, 12110590, 15192015, 15304344, 19647037, 20068231]; PLK3 [HPRD, PhosphoSite, RLIMS-P, SIGNOR, Sparser, phosphoELM; PMID 20068231, 21098032]; MAPK12 [NCI-PID, PhosphoSite, RLIMS-P, Sparser; PMID 11238375, 9029150]
Phosphorylation at Thr73 by VRK1 [HPRD, KEA, PhosphoNetworks, PhosphoSite, REACH, RLIMS-P, SIGNOR, Sparser, phosphoELM; PMID 15105425, 20140229, 26706601, 31799611]
Phosphorylation at Ser90 by MAPK14 [HPRD, KEA, PhosphoSite, SIGNOR; PMID 10085140, 11259586, 19413330]; MAPK8 [HPRD, PhosphoNetworks, PhosphoSite]; MAPK9 [HPRD, PhosphoSite]
Phosphorylation at Thr116 by CDK2 [HPRD, PhosphoSite, phosphoELM]
Phosphorylation at Ser121 by PRKCA [NCI-PID, PhosphoSite, RLIMS-P; PMID 19176525, 9436983]; PRKCB [PhosphoSite]
Phosphorylation at Ser322 by PRKCB [KEA, phosphoELM; PMID 1661585, 17570479]
Phosphorylation at Ser340 by PRKCB [KEA, PhosphoSite, phosphoELM; PMID 1661585, 92095966]; PRKCA [KEA, PhosphoSite, phosphoELM; PMID 1661585, 92095966]; PRKCE [PhosphoSite, phosphoELM]; PRKCG [PhosphoSite, phosphoELM]; PRKCD [PhosphoSite, phosphoELM]
Phosphorylation at Ser349 by PRKCB [KEA, phosphoELM; PMID 1661585, 17570479]
Phosphorylation at Ser367 by PRKCB [KEA, PhosphoSite, phosphoELM; PMID 1661585, 92095966]; PRKCA [KEA, PhosphoSite, phosphoELM; PMID 1661585, 92095966]; PRKCE [PhosphoSite, phosphoELM]; PRKCG [PhosphoSite, phosphoELM]; PRKCD [PhosphoSite, phosphoELM]
Phosphorylation at Ser472 by ATM [KEA, phosphoELM; PMID 15916964]
Phosphorylation at Ser480 by ATM [KEA, phosphoELM; PMID 15916964]
Phosphorylation at Ser490 by ATM [KEA, PhosphoSite, REACH, SIGNOR, Sparser, phosphoELM; PMID 15916964, 24357804, 25545367, 25689427, 28212892, 31799611]
Phosphorylation at Ser498 by ATM [KEA, PhosphoSite, REACH, RLIMS-P, SIGNOR, Sparser, phosphoELM; PMID 15916964, 24357804, 25545367, 25689427, 28212892, 31799611]
Binding partners, no direction known: AR [CancerCellMap, HPRD, NetPath; PMID 9920921, 11518798]; ATF2 [HPRD, Lit-BM-17; PMID 12200150, 16511568, 22304920, 23661758, 8027667]; ATF7 [HINT, HPRD, IntAct; PMID 20102225, 33961781, 12805554]; BACH1 [HINT, IntAct; PMID 20102225, 33961781, 23661758]; BATF3 [HINT, IntAct; PMID 20102225, 33961781, 23661758]; CEBPA [HINT, HPRD, SPIKE; PMID 14734562, 9139739]; CEBPG [HINT, HPRD, IntAct; PMID 20102225, 33961781, 12805554, 23661758]; CEBPZ [KEGG]; CENPQ [HINT, HuRI, IntAct; PMID 33961781, 32296183]; CREB1 [InnateDB, Wang; PMID 18641343]; CREBBP [HINT, InnateDB, KEGG, SPIKE; PMID 9659924, 9786917, 17296604]; FOS [HINT, HPRD, HuRI, IntAct, Lit-BM-17, SPIKE; PMID 1827203, 18641343, 20102225, 20195357, 33961781, 16511568, 1828107, 23661758, 32296183, 25609649, 26186194]; FOSB [HINT, HuRI, IntAct; PMID 33961781, 32296183]; FOSL2 [HINT, HuRI, IntAct; PMID 20102225, 33961781, 32296183]; GATA4 [Cui2007, Wang]; HMGA1 [HPRD, SPIKE; PMID 10357819]; JUNB [HINT, IntAct, SPIKE; PMID 16511568, 20102225, 33961781]; JUND [HINT, IntAct, Wang; PMID 20102225, 33961781]; MACROH2A1 [DOMINO, SPIKE; PMID 17036053]; NCOA6 [HPRD, InnateDB, Lit-BM-17, SPIKE; PMID 11302752, 14734562]; NFKB1 [InnateDB, Macrophage; PMID 7692236, 17012236]; NKX2-5 [Cui2007, Wang]; PPARGC1B [KEGG]; PRKN [KEGG]; RELA [InnateDB, Macrophage; PMID 7692236, 17012236]; RUVBL2 [HPRD, SPIKE; PMID 11713276]; SMAD3 [HPRD, InnateDB, Lit-BM-17, NetPath, SPIKE, Wang; PMID 10085140]; SUMO1 [HuRI, IntAct; PMID 25416956, 32296183]; TREH [Cui2007, Wang]; UBE2I [HPRD, Lit-BM-17, SPIKE; PMID 9488727, 16713569]
Binding partners, no direction known: UCP1 [KEGG]; UTF1 [HPRD, Lit-BM-17, SPIKE; PMID 9524124]; ZNF516 [KEGG]

Intercellular roles and location: intracellular
SIGNOR pathways: COVID-19 Causal Network; SAPK/JNK Signaling; SARS-CoV MAPK PERTURBATION
NetPath pathways: Advanced glycation end-products (AGE/RAGE); Androgen receptor (AR); B cell receptor (BCR); Gastrin; Interleukin-1 (IL-1); Interleukin-2 (IL-2); Interleukin-3 (IL-3); Interleukin-4 (IL-4); Interleukin-5 (IL-5); Kit Receptor; Leptin; Oncostatin-M (OSM); Receptor activator of nuclear factor kappa-B ligand (RANKL); T Cell Receptor (TCR); Thymic stromal lymphopoietin (TSLP); Thyroid-stimulating hormone (TSH); Transforming growth factor beta (TGF-beta) receptor; Tumor necrosis factor (TNF) alpha
SignaLink pathways: Receptor tyrosine kinase